A KEGG ortholog group

Reactions catalysed
* E-Phenylitaconyl-CoA + H2O <=> (2S)-[(R)-Hydroxy(phenyl)methyl]succinyl-CoA (R05599)

Pathways
* Toluene degradation (map00623)
* Metabolic pathways (map01100)
* Microbial metabolism in diverse environments (map01120)
* Degradation of aromatic compounds (map01220)

Modules
* Toluene degradation, anaerobic, toluene => benzoyl-CoA (M00418)

Functional classification
* Enzymes > 4. Lyases > 4.2  Carbon-oxygen lyases > 4.2.1  Hydro-lyases > 4.2.1.180  this ortholog

This ortholog is (E)-benzylidenesuccinyl-CoA hydratase.
KEGG ortholog K07546
Symbol: bbsH
EC: 4.2.1.180

Cross-references
* GO: 0018809

References
* Leuthner B and Heider J. Anaerobic toluene catabolism of Thauera aromatica: the bbs operon codes for enzymes of beta oxidation of the intermediate benzylsuccinate. J Bacteriol 182:272-7 (2000) doi:10.1128/JB.182.2.272-277.2000
